Compound: Cefprozil
KEGG compound C06888
Also called: Cefprozil anhydrous

Properties:
Formula: C18H19N3O5S
Exact mass: 389.1045
Mol weight: 389.4256

Comment:
Same as: D07651

Cross-references:
CAS: 92665-29-7
PubChem: 9105
ChEBI: 3506
NIKKAJI: J363.502C
